Pathway figure: AabHLH112, a bHLH transcription factor, positively regulates sesquiterpenes biosynthesis in Artemisia annua
Paper: AabHLH112, a bHLH transcription factor, positively regulates sesquiterpenes biosynthesis in Artemisia annua. Lien Xiang, et al. Front Plant Sci. 2022;13:973591. PMC9478121, F1

Caption: Biosynthetic pathway for sesquiterpenes in Artemisia annua. FPS, farnesyl diphosphate synthase; CPS, β-caryophyllene synthase; ECS, epi-cedrol synthase; BFS, β-farnesene synthase.
